Caption: (A) Overview of the network analysis used to identify the RKT paths. First, the PPI network is filtered for receptors, kinases, and transcription factors (TFs) that affect DE genes at 24 hours. Within this subnetwork, we identified all the shortest paths (RKT paths) starting from a receptor, connecting up to five layers of kinases, and ending in a transcription factor. RKT paths were ranked on the basis of the fraction of their nodes that are DE at 3 hours and on the average expression of their nodes at 3 hours. (B) Top-ranked RKT paths containing nodes annotated to the focal adhesion pathway. (C) Top-ranked RKT paths containing nodes annotated to the MAPK signaling pathway. Note that PPI edges do not have directionality, and, hence, the placement of the nodes in (B) and (C) has been chosen on the basis of biological considerations associated with the RKT paths.
Paper: Genomic signatures of the unjamming transition in compressed human bronchial epithelial cells. Margherita De Marzio, et al. Sci Adv. 2021 Jul;7(30):eabf1088. PMC8302128, F4
Pathway figure: RKT analysis
